Organism: Homo sapiens

Regulation collected from pathway and interaction resources:
AR (Androgen receptor) regulates transcription of [this gene product] [HTRIdb; PMID 20610535]
FOXP3 (Forkhead box protein P3) regulates transcription of [this gene product] [HTRIdb; PMID 20554955]
Binding partners, no direction known: MPP3 [HPRD, SPIKE; PMID 16169070]

Intercellular roles and location: intracellular

Target: RAB31
Identifier: Q13636
Protein name: Ras-related protein Rab-31